PLA2G15, phospholipase A2, group XV (Homo sapiens)
==================================================

Lipid-related gene in the LIPID MAPS Proteome Database (LMP000484). Gene ID 23659. UniProt Q8NCC3.

Synonyms: ACS; GXVPLA2; LLPL; LPLA2; LYPLA3
Map Location: 16q22.1
EC Number: 2.3.1.-
Summary: Lysophospholipases are enzymes that act on biological membranes to regulate the multifunctional lysophospholipids. The protein encoded by this gene hydrolyzes lysophosphatidylcholine to glycerophosphorylcholine and a free fatty acid. This enzyme is present in the plasma and thought to be associated with high-density lipoprotein. A later paper contradicts the function of this gene. It demonstrates that this gene encodes a lysosomal enzyme instead of a lysophospholipase and has both calcium-independent phospholipase A2 and transacylase activities. [provided by RefSeq, Jul 2008]
Function: Has transacylase and calcium-independent phospholipase A2 activity. Catalyzes the formation of 1-O-acyl-N- acetylsphingosine and the concomitant release of a lyso- phospholipid (By similarity). May have weak lysophospholipase activity.
Ptm: N-glycosylated.
Similarity: Belongs to the AB hydrolase superfamily. Lipase family.
Subcellular Location: Lysosome . Secreted .
Tissue Specificity: Highly expressed in heart, placenta, skeletal muscle, kidney and pancreas. Detected at lower levels in spleen, thymus, prostate, testis, ovary, small intestine, colon and peripheral blood leukocytes.
KEGG pathways: Glycerophospholipid metabolism; Lysosome
GO function: calcium-independent phospholipase A2 activity (ISS); lysophospholipase activity (TAS); O-acyltransferase activity (ISS); phospholipid binding (TAS)
GO process: ceramide metabolic process (IEA); fatty acid catabolic process (TAS); phosphatidylcholine metabolic process (IEA)
GO component: extracellular vesicular exosome (IDA); lysosome (ISS); mitochondrion (IEA)
Domains: Alpha/Beta hydrolase fold; Lecithin:cholesterol/phospholipid:diacylglycerol acyltransferase